Organism: Homo sapiens
Source: Phospho.ELM

Substrates and sites (1):
- CLDN4 (claudin 4): Y208

Kinase or kinase group: EphA2 (EPH receptor A2)
